Reaction: L-Lysine_biomass (MNXM527785) + a tRNALys (MNXM90881) = L-Lysyl-tRNA (MNXM741244)
Not balanced or not checked.

The same reaction in each source database:
- ModelSEED: L-Lysyl-tRNA = tRNA(Lys) + L-Lysine_biomass

Names: R_Bc20

Source identifiers: ModelSEED rxn31127
MetaNetX MNXR179667
